3-O-{beta-D-galactosyl-(1->3)-[N-acetyl-beta-D-glucosaminyl-(1->6)]-N-acetyl-alpha-D-galactosaminyl}-L-threonyl-[protein] (cpd42693) in ModelSEED biochemistry

Formed in:
- UDP-N-acetylglucosamine + O(3)-[beta-D-galactosyl-(1->3)-N-acetyl-alpha-D-galactosaminyl]-L-threonyl-[protein] <=> UDP + H+ + 3-O-{beta-D-galactosyl-(1->3)-[N-acetyl-beta-D-glucosaminyl-(1->6)]-N-acetyl-alpha-D-galactosaminyl}-L-threonyl-[protein] (rxn54050)
Consumed in:
- UDP-N-acetylglucosamine + 3-O-{beta-D-galactosyl-(1->3)-[N-acetyl-beta-D-glucosaminyl-(1->6)]-N-acetyl-alpha-D-galactosaminyl}-L-threonyl-[protein] <=> UDP + H+ + 3-O-{beta-D-GlcNAc-(1->3)-beta-D-Gal-(1->3)-[beta-D-GlcNAc-(1->6)]-alpha-D-GalNAc}-L-threonyl-[protein] (rxn54052)
- 3-phosphoadenylylsulfate + 3-O-{beta-D-galactosyl-(1->3)-[N-acetyl-beta-D-glucosaminyl-(1->6)]-N-acetyl-alpha-D-galactosaminyl}-L-threonyl-[protein] <=> Adenosine 3-5-bisphosphate + H+ + 3-O-{beta-D-galactosyl-(1->3)-[6-O-sulfo-N-acetyl-beta-D-glucosaminyl-(1->6)]-N-acetyl-alpha-D-galactosaminyl}-L-threonyl-[protein] (rxn56415)